Source: MetaCyc pathway diagram

Processes:
1. dibenzo-p-dioxin + H+ + NADH + O2 => 4,4a-dihydroxy-dihydro-dibenzo-p-dioxin + NAD+
   catalysed by: dioxin dioxygenase (DxnB, DxnA2, DxnA1)
2. 4,4a-dihydroxy-dihydro-dibenzo-p-dioxin => 2,2',3-trihydroxydiphenyl-ether
3. 2,2',3-trihydroxydiphenyl-ether + O2 => 2-hydroxy-6-(2-hydroxyphenoxy)-6-oxo-cis,cis-hexa-2,4-dienoate + H+
   catalysed by: DbfB
4. H2O + 2-hydroxy-6-(2-hydroxyphenoxy)-6-oxo-cis,cis-hexa-2,4-dienoate => catechol + H+ + (2Z,4E)-2-hydroxyhexa-2,4-dienedioate

This is the pathway dibenzo-p-dioxin degradation

Identifier: P661-PWY
